Organism: Macaca fascicularis (Crab-eating macaque) (Cynomolgus monkey)

Member: Sulfite oxidase, mitochondrial, gene SUOX, UniProt Q60HD0, EC 1.8.3.1, 1.7.-.-
  sulfite + O2 + H2O => sulfate + H2O2 [RHEA:24600]
  2 nitrite + AH2 + 2 H(+) => 2 nitric oxide + A + 2 H2O [RHEA:57488]
  Cofactors: heme b, Mo-molybdopterin
  Location: Mitochondrion intermembrane space
  Evidence for the pathway: by similarity

Pathway: sulfur metabolism (energy metabolism) in Macaca fascicularis (Crab-eating macaque) (Cynomolgus monkey).
